Compound: Streptobiosamine
KEGG compound C07655

## Properties
  Formula: C13H23NO9
  Exact mass: 337.1373
  Mol weight: 337.323

## Cross-references
  CAS: 126-05-6
  PubChem: 9857
  ChEBI: 9283
  NIKKAJI: J5.379A
